A compound

[Properties]
  Formula: C16H12O5
  Exact mass: 284.0685
  Mol weight: 284.26

[Classification]
  Lipids > PK  Polyketides > PK12 Flavonoids > PK1211 Flavones and Flavonols
  Phytochemical compounds > Flavonoids > Flavonoids > Flavones

This compound is Geraldone.
KEGG compound C10047
Also called: 5-Deoxychrysoeriol

[Cross-references]
  CAS: 21583-32-4
  PubChem: 12233
  LIPIDMAPS: LMPK12110043
  KNApSAcK: C00003826
  NIKKAJI: J1.075.629D
